TLR3 (toll-like receptor 3)
Signalling relations curated in SPIKE. Organism: Homo sapiens.

Member of: Viral dsRNA:TLR3:TRIF complex (complex)
Upstream: dsRNA activates (+) TLR3 by physical interaction [Chau 2008, PMID 18353649] [Perkins 2007, PMID 17183360]
Downstream: TLR3 activates (+) TICAM1 by physical interaction [Kawai 2006, PMID 16410796]
Downstream: TLR3 regulates (effect not stated) SNAI1 by indirect. Extracted automatically from Kegg XML filespath:hsa04520
Interacts with: PIK3R1 (IP) [PMID 16858407]; SRC [PMID 16858407]